Organism: Yersinia pestis bv. Antiqua (strain Angola)

Member: 4-hydroxybenzoate octaprenyltransferase, gene ubiA (YpAngola_A0679), UniProt A9QYL1, EC 2.5.1.39
  all-trans-octaprenyl diphosphate + 4-hydroxybenzoate = 4-hydroxy-3-(all-trans-octaprenyl)benzoate + diphosphate [RHEA:27782]
  Cofactors: Mg(2+)
  Location: Cell inner membrane; Multi-pass membrane protein
  Function: Catalyzes the prenylation of para-hydroxybenzoate (PHB) with an all-trans polyprenyl group. Mediates the second step in the final reaction sequence of ubiquinone-8 (UQ-8) biosynthesis, which is the condensation of the polyisoprenoid side chain with PHB, generating the first membrane-bound Q intermediate 3-octaprenyl-4-hydroxybenzoate.
  Evidence for the pathway: by sequence model
Member: Chorismate pyruvate-lyase, gene ubiC (YpAngola_A0678), UniProt A9QYL0, EC 4.1.3.40
  chorismate = 4-hydroxybenzoate + pyruvate [RHEA:16505]
  Location: Cytoplasm
  Evidence for the pathway: by sequence model
Member: 3-octaprenyl-4-hydroxybenzoate carboxy-lyase, gene ubiD (YpAngola_A1909), UniProt A9R751, EC 4.1.1.98
  a 4-hydroxy-3-(all-trans-polyprenyl)benzoate + H(+) = a 2-(all-trans-polyprenyl)phenol + CO2 [RHEA:41680]
  Cofactors: prenylated FMN, Mn(2+)
  Location: Cell membrane; Peripheral membrane protein
  Function: Catalyzes the decarboxylation of 3-octaprenyl-4-hydroxy benzoate to 2-octaprenylphenol, an intermediate step in ubiquinone biosynthesis.
  Evidence for the pathway: by sequence model
Member: Ubiquinone/menaquinone biosynthesis C-methyltransferase UbiE, gene ubiE (YpAngola_A3641), UniProt A9R431, EC 2.1.1.163, 2.1.1.201
  a 2-demethylmenaquinol + S-adenosyl-L-methionine = a menaquinol + S-adenosyl-L-homocysteine + H(+) [RHEA:42640]
  a 2-methoxy-6-(all-trans-polyprenyl)benzene-1,4-diol + S-adenosyl-L-methionine = a 5-methoxy-2-methyl-3-(all-trans-polyprenyl)benzene-1,4-diol + S-adenosyl-L-homocysteine + H(+) [RHEA:28286]
  Evidence for the pathway: by sequence model
Member: Ubiquinone biosynthesis O-methyltransferase, gene ubiG (YpAngola_A1311), UniProt A9R284, EC 2.1.1.222, 2.1.1.64
  a 3-demethylubiquinol + S-adenosyl-L-methionine = a ubiquinol + S-adenosyl-L-homocysteine + H(+) [RHEA:44380]
  a 3-(all-trans-polyprenyl)benzene-1,2-diol + S-adenosyl-L-methionine = a 2-methoxy-6-(all-trans-polyprenyl)phenol + S-adenosyl-L-homocysteine + H(+) [RHEA:31411]
  Function: O-methyltransferase that catalyzes the 2 O-methylation steps in the ubiquinone biosynthetic pathway.
  Evidence for the pathway: by sequence model
Regulator: Probable protein kinase UbiB, gene ubiB (YpAngola_A3639), UniProt A9R429, EC 2.7.-.-
  Location: Cell inner membrane; Single-pass membrane protein
  Function: Is probably a protein kinase regulator of UbiI activity which is involved in aerobic coenzyme Q (ubiquinone) biosynthesis.

Pathway: ubiquinone biosynthesis (cofactor biosynthesis) in Yersinia pestis bv. Antiqua (strain Angola).
